A KEGG ortholog group

## Reactions catalysed
  Long-chain acyl-CoA + H2O <=> Long-chain fatty acid + CoA (R09450)

## Pathways
  Fatty acid elongation (map00062)
  Metabolic pathways (map01100)
  Biosynthesis of secondary metabolites (map01110)
  PI3K-Akt signaling pathway (map04151)

## Functional classification
  Enzymes > 3. Hydrolases > 3.1  Acting on ester bonds > 3.1.2  Thioester hydrolases > 3.1.2.2  palmitoyl-CoA hydrolase

This ortholog is acyl-coenzyme A thioesterase THEM4.
KEGG ortholog K16339
Symbol: THEM4, CTMP
EC: 3.1.2.2

## Genes in model organisms
  Homo sapiens (human): THEM4
  Mus musculus (house mouse): Them4
  Rattus norvegicus (rat): Them4
  Danio rerio (zebrafish): them4

## Cross-references
  GO: 0052816

## References
  Maira SM et al. Carboxyl-terminal modulator protein (CTMP), a negative regulator of PKB/Akt and v-Akt at the plasma membrane. Science 294:374-80 (2001) doi:10.1126/science.1062030
